L-valine biosynthesis in Burkholderia cenocepacia (strain ATCC BAA-245 / DSM 16553 / LMG 16656 / NCTC 13227 / J2315 / CF5610) (Burkholderia cepacia (strain J2315))

Class: Amino-acid biosynthesis

Sub-pathway: L-valine from pyruvate
Step 2 of 4: Ketol-acid reductoisomerase (NADP(+)), gene ilvC (BceJ2315_23170), UniProt B4E5N5, EC 1.1.1.86
  (2R)-2,3-dihydroxy-3-methylbutanoate + NADP(+) = (2S)-2-acetolactate + NADPH + H(+) [RHEA:22068]
  (2R,3R)-2,3-dihydroxy-3-methylpentanoate + NADP(+) = (S)-2-ethyl-2-hydroxy-3-oxobutanoate + NADPH + H(+) [RHEA:13493]
  Cofactors: Mg(2+)
  Function: Involved in the biosynthesis of branched-chain amino acids (BCAA). Catalyzes an alkyl-migration followed by a ketol-acid reduction of (S)-2-acetolactate (S2AL) to yield (R)-2,3-dihydroxy-isovalerate. In the isomerase reaction, S2AL is rearranged via a Mg-dependent methyl migration to produce 3-hydroxy-3-methyl-2-ketobutyrate (HMKB). In the reductase reaction, this 2-ketoacid undergoes a metal-dependent reduction by NADPH to yield (R)-2,3-dihydroxy-isovalerate.
  Evidence for the pathway: by sequence model
